MNXR132211: tryptase

Reaction: L-Pyroglutamyl-Pro-Arg (MNXM168178) + 4-nitroaniline (MNXM2087) = L-Pyroglutamyl-Pro-Arg-p-nitroanilide (MNXM168179) + H2O (WATER)
Not balanced or not checked.
EC numbers: 3.4.11; 3.4.21.59 (tryptase)

The same reaction in each source database:
- SABIO-RK 13657: H2O + L-Pyroglutamyl-Pro-Arg-p-nitroanilide = 4-Nitroaniline + L-Pyroglutamyl-Pro-Arg
